Organism: Escherichia coli
Category: Protein

Description:
The maltodextrins and maltose transport operon consist of the genes malE, malF, malG. This operon's transcription is activated by Fis DNA-binding transcriptional dual regulator)binding to either 52 or -116. Transcription can also be activated by MalT-Maltotriose-ATP DNA-binding transcriptional activator binding to -41.5, -51.5, -197.5, -207.5, or -231.5. Transcription can also be activated by CRP-cAMP DNA-binding transcriptional dual regulator binding to -76.5, -105.5, -139.5, or -171.5. The repression of transcription of this operon regulated by CreB-Phosphorylated DNA-binding transcriptional regulator binding to 18.5

Steps:
1. CRP-cAMP DNA-binding transcriptional dual regulator (crp) => CRP-cAMP DNA-binding transcriptional dual regulator (crp) (the change is not specified)
2. RNA polymerase sigma 70 (rpoC, rpoB, rpoA, rpoD) => RNA polymerase sigma 70 (rpoC, rpoB, rpoA, rpoD) (the change is not specified)
3. RNA polymerase sigma 70 (rpoC, rpoB, rpoA, rpoD) => Promoter + RNA polymerase sigma 70 (rpoC, rpoB, rpoA, rpoD)

Proteins:
DNA-directed RNA polymerase subunit beta (rpoB, P0A8V2); DNA-directed RNA polymerase subunit beta' (rpoC, P0A8T7); cAMP-activated global transcriptional regulator CRP (crp, P0ACJ8); RNA polymerase, sigma 70 (sigma D) factor (rpoD, P00579); DNA-directed RNA polymerase subunit alpha (rpoA, P0A7Z4)

Pathway: Operon: Maltodextrins and Maltose Transport IV (SMP0002251, PW002319)